RHEA:17717: 1D-myo-inositol 1,4,5-trisphosphate + ATP = 1D-myo-inositol 1,4,5,6-tetrakisphosphate + ADP + H(+)

Participants:
- 1D-myo-inositol 1,4,5-trisphosphate [1D-myo-inositol 1,4,5-trisphosphate(6−)]: CHEBI:203600; formula C6H9O15P3, charge -6; SMILES O=P([O-])([O-])O[C@@H]1[C@H](O)[C@H](O)[C@@H](OP(=O)([O-])[O-])[C@H](OP(=O)([O-])[O-])[C@H]1O
- ATP [ATP(4−)]: CHEBI:30616; formula C10H12N5O13P3, charge -4; SMILES Nc1ncnc2c1ncn2[C@@H]1O[C@H](COP(=O)([O-])OP(=O)([O-])OP(=O)([O-])[O-])[C@@H](O)[C@H]1O
- 1D-myo-inositol 1,4,5,6-tetrakisphosphate [1D-myo-inositol 1,4,5,6-tetrakisphosphate(8−)]: CHEBI:57627; formula C6H8O18P4, charge -8; SMILES O=P([O-])([O-])O[C@@H]1[C@@H](OP(=O)([O-])[O-])[C@H](OP(=O)([O-])[O-])[C@@H](O)[C@@H](O)[C@H]1OP(=O)([O-])[O-]
- ADP [ADP(3−)]: CHEBI:456216; formula C10H12N5O10P2, charge -3; SMILES Nc1ncnc2c1ncn2[C@@H]1O[C@H](COP(=O)([O-])OP(=O)([O-])[O-])[C@@H](O)[C@H]1O
- H(+) [hydron]: CHEBI:15378; formula H, charge 1; SMILES [H+]
Reaction SMILES (left to right): O=P([O-])([O-])O[C@@H]1[C@H](O)[C@H](O)[C@@H](OP(=O)([O-])[O-])[C@H](OP(=O)([O-])[O-])[C@H]1O.NC1=NC=NC2=C1N=CN2[C@@H]1O[C@H](COP(=O)([O-])OP(=O)([O-])OP(=O)([O-])[O-])[C@@H](O)[C@H]1O>>O=P([O-])([O-])O[C@@H]1[C@@H](OP(=O)([O-])[O-])[C@H](OP(=O)([O-])[O-])[C@@H](O)[C@@H](O)[C@H]1OP(=O)([O-])[O-].NC1=NC=NC2=C1N=CN2[C@@H]1O[C@H](COP(=O)([O-])OP(=O)([O-])[O-])[C@@H](O)[C@H]1O.[H+]
Status: approved, chemically balanced.
Gene Ontology function: GO:0000823 inositol-1,4,5-trisphosphate 6-kinase activity
Cross-references: MetaCyc 2.7.1.151-RXN; KEGG R05800
Comment: RHEA:17717 part of RHEA:32359

Enzymes curated in Swiss-Prot (2 proteins, 2 organisms):
- Saccharomyces cerevisiae (strain ATCC 204508 / S288c) (Baker's yeast): ARG82, Inositol polyphosphate multikinase (P07250; physiological direction left-to-right; experimental; PMID:10683435, PMID:10720331, PMID:7945194)
- Schizosaccharomyces pombe (strain 972 / ATCC 24843) (Fission yeast): arg82, Inositol polyphosphate multikinase (Q9US14; physiological direction left-to-right; curator inference; PMID:9794810)

Literature: PMID:10574768, PMID:12226109, PMID:15531582, PMID:10720331, PMID:12027805
